A drug

[Properties]
- Component: Cinnamon bark, Peony root, Jujube, Glycyrrhiza, Ginger

[Efficacy]
- Analgesic, Anti-inflammatory, Antipyretic, Sedative, Cold remedy

This drug is Keishito.
KEGG drug D06947

[Classification]
- Therapeutic category of drugs in Japan > 5  Crude drugs and Chinese medicine formulations > 52  Traditional Chinese medicines > 520  Traditional Chinese medicines > 5200  Traditional Chinese medicines
- Classification of Japanese OTC drugs > Agents for nervous and sensory systems > 01 Cold remedy (oral use)
- Classification of Japanese OTC drugs > Kampo preparations > 78 Kampo formulas (210 formulas)
- Risk category of Japanese OTC drugs > Second-class OTC drugs > TCM formulas > Keishito
- Traditional Chinese Medicine in Japan > Formulas > Diaphoretic formulas > Diaphoretic dformulas pungent in flavor and warm in property

[Comment]
- Therapeutic category: 5200
- Product: D06947<JP>

[Cross-references]
- PubChem: 51091289
